MNXR204021: reaction in the MetaNetX namespace

Reaction: 5,6-epoxy-3-alpha-iso-pravastatin [side 1] + H(+) [side 2] + ADP [side 2] + phosphate [side 2] = 5,6-epoxy-3-alpha-iso-pravastatin [side 2] + ATP [side 2] + H2O [side 2]
Mass and charge balanced. Transport between compartments.

The same reaction in each source database:
- VMH 56EPPVSteb: Water [cytosol] + ATP [cytosol] + 5,6-epoxy-3-alpha-iso-pravastatin [cytosol] => h [cytosol] + ADP [cytosol] + hydrogenphosphate [cytosol] + 5,6-epoxy-3-alpha-iso-pravastatin [extracellular]
